MNXR186101: reaction in the MetaNetX namespace

Reaction: Reduced flavin + cis-trans-nepetalactol + O2 = Flavin + 7-deoxyloganetic alcohol + H2O
Not balanced or not checked.

The same reaction in each source database:
- ModelSEED rxn45092: O2 + Reduced flavin + (+)-cis,trans-nepetalactol = H2O + H+ + Flavin + 7-deoxyloganetic alcohol
